Phosphate transport system permease protein pstC (pstC, PA5368)

Organism: Pseudomonas aeruginosa PAO1
Location: Cell inner membrane; Multi-pass membrane protein
General function: Involved in transporter activity
Specific function: Part of the binding-protein-dependent transport system for phosphate; probably responsible for the translocation of the substrate across the membrane

Metabolites:
Adenosine triphosphate; ADP; Hydrogen ion; Phosphate; Water

Gene Ontology:
Component: cell part; integral to membrane; intrinsic to membrane; membrane; membrane part
Function: anion transmembrane transporter activity; inorganic anion transmembrane transporter activity; inorganic phosphate transmembrane transporter activity; ion transmembrane transporter activity; phosphate transmembrane transporter activity; substrate-specific transmembrane transporter activity; transmembrane transporter activity; transporter activity
Process: anion transport; establishment of localization; inorganic anion transport; ion transport; phosphate transport; transport